EC 3.1.1.121: ergosteryl-3beta-O-L-aspartate hydrolase

Reaction catalysed:
- 1-(ergostan-3beta-yl)-L-aspartate + H2O = ergosterol + L-aspartate + H(+)
Comments:
- The enzyme has been detected in fungal species that belong to the Ascomycota and Basidiomycota phyla, and has been characterized from the fungus Aspergillus fumigatus.
Class: Hydrolases (EC 3.-.-.-) > Acting on ester bonds (EC 3.1.-.-) > Carboxylic ester hydrolases (EC 3.1.1.-)
Rhea reactions: 1-(ergostan-3beta-yl)-L-aspartate + H2O = ergosterol + L-aspartate + H(+) (RHEA:76559)

Swiss-Prot proteins (3 in 3 organisms):
- Aspergillus fumigatus (strain ATCC MYA-4609 / CBS 101355 / FGSC A1100 / Af293) (Neosartorya fumigata): erdH (Q4WKG2)
- Aspergillus oryzae (strain ATCC 42149 / RIB 40) (Yellow koji mold): erdH (Q2URG5)
- Neurospora crassa (strain ATCC 24698 / 74-OR23-1A / CBS 708.71 / DSM 1257 / FGSC 987): erdH (Q7S6E3)
